Pathway: selenocysteinyl-tRNA(Sec) biosynthesis
Organism: Burkholderia multivorans (strain ATCC 17616 / 249)

Class: Aminoacyl-tRNA biosynthesis

Sub-pathway: L-seryl-tRNA(Sec) from L-serine and tRNA(Sec)
Step 1 of 1: Serine--tRNA ligase, gene serS (Bmul_2419), UniProt A9AES3, EC 6.1.1.11
  tRNA(Ser) + L-serine + ATP = L-seryl-tRNA(Ser) + AMP + diphosphate + H(+) [RHEA:12292]
  tRNA(Sec) + L-serine + ATP = L-seryl-tRNA(Sec) + AMP + diphosphate + H(+) [RHEA:42580]
  Location: Cytoplasm
  Evidence for the pathway: by sequence model
